Trbv29 (MGI:MGI:98605)
GO-CAM causal activity model. Organism: Mus musculus.

Annotated activities:
- Trbv29 has peptide antigen binding [PMID 22065767]